1,3-beta-D-Glucan(n) + UDP-D-glucose <=> 1,3-beta-D-Glucan(n+1) + UDP
KEGG reaction R06020

Equation
1,3-beta-D-Glucan(n) + UDP-D-glucose <=> 1,3-beta-D-Glucan(n+1) + UDP

Enzymes
  1,3-beta-glucan synthase (EC 2.4.1.34)
